MNXR96107: Aspartatetransport,mitochondrion

Reaction: L-aspartate [side 1] = L-aspartate [side 2]
Mass and charge balanced. Transport between compartments.
Compounds:
- L-aspartate (MNXM1364497; chebi:29991), C4H6NO4, charge -1, SMILES [NH3+][C@@H](CC(=O)[O-])C(=O)[O-]

The same reaction in each source database:
- BiGG ASPt3m (Aspartatetransport,mitochondrion): L-Aspartate [mitochondrion] = L-Aspartate [cytosol]
- BiGG ASPt5n (L aspartate nuclear transport via diffusion): L-Aspartate [cytosol] = L-Aspartate [nucleus]
- BiGG ASPte (Diffusion of aspartate into blood): L-Aspartate [extracellular] = L-Aspartate [cytosol]
- BiGG ASPtex (L-aspartate transport via diffusion (extracellular to periplasm)): L-Aspartate [periplasm] = L-Aspartate [extracellular]
- BiGG ASPtpp (L-aspartate uptake via facillitated diffusion): L-Aspartate [cytosol] = L-Aspartate [periplasm]
- BiGG EX_asp__L_e (L-Aspartate exchange): L-Aspartate [model boundary] = L-Aspartate [extracellular]
- BiGG SK_asp__L_c (Sink asp L): L-Aspartate [model boundary] = L-Aspartate [cytosol]
- MetaCyc TRANS-RXN-373: L-aspartate [inside] => L-aspartate [outside]
- Rhea 66332: L-aspartate(out) = L-aspartate(in)
- ModelSEED rxn08170 (L-aspartate transport via diffusion (extracellular to periplasm); ASPtex; EX_asp_L_e; L-aspartate transport via diffusion): L-Aspartate [inside] = L-Aspartate [outside]
- ModelSEED rxn10906 (TRANS-RXNBWI-115362.ce.maizeexp.L-ASPARTATE_L-ASPARTATE; EX_asp_L_e; L-aspartate transport via diffusion): L-Aspartate [outside] = L-Aspartate [inside]
- ModelSEED rxn13232 (L-aspartate nuclear transport via diffusion; ASPt5n; EX_asp_L_e; L-aspartate transport via diffusion): L-Aspartate [outside] = L-Aspartate [inside]
- ModelSEED rxn31157 (R_TCM5; EX_asp_L_e; L-aspartate transport via diffusion): L-Aspartate [inside] = L-Aspartate [outside]
- VMH ASP_Ltex: L-aspartate [extracellular] => L-aspartate [periplasm]
- VMH ASPte: L-aspartate [cytosol] => L-aspartate [extracellular]
- VMH ASPtepp: L-aspartate [cytosol] => L-aspartate [periplasm]
- VMH r1062: L-aspartate [lysosome] => L-aspartate [cytosol]
